Pathway figure: Mechanism of mutant CALR-induced MPN and approaches for therapeutic targeting
Paper: Mutant calreticulin in myeloproliferative neoplasms. Joan How, et al. Blood. 2019 Dec 19;134(25):2242-2248. PMC6923668, F1
Automatic matches of the figure's words to Homo sapiens gene names (unchecked): CALR, MPL, JAK2, APC

Caption: Mechanism of mutant CALR-induced MPN and approaches for therapeutic targeting. (A) A pathogenic binding interaction between MPL and mutant CALR leads to activated MPL-JAK/STAT signaling. 1. Mutant CALR traffics through the ER to bind to immature MPL. 2. Stabilized mutant calreticulin-MPL complex traffics to the cell surface. 3. Mutant CALR induces MPL-JAK/STAT signaling pathway activation. (B) Potential nodes for therapeutic intervention in mutant-CALR–driven MPN. (C) Strategies to induce T-cell–directed immune therapy against mutant-CALR–driven MPN. APC, antigen-presenting cell; MPL, major histocompatibility complex; TCR, T-cell receptor.
